Reaction: NADH (MNXM10) + N-4-aminobutylidene-eIF5A-lysine (MNXM577146) = deoxyhypusine residue (MNXM726754) + NAD(+) (MNXM8)
Mass and charge balanced.

The same reaction in each source database:
- ModelSEED: NADH + H+ + N-4-aminobutylidene-eIF5A-lysine = NAD + CPD-9973

Names: RXN-13417.c

Source identifiers: ModelSEED rxn23659
MetaNetX MNXR176687
